BCL2L1 (BCL2-like 1)
Signalling relations curated in SPIKE. Organism: Homo sapiens.

Member of: BCL2-fam (family)
Upstream: BNIP3 inhibits (-) BCL2L1 by physical interaction [Ray 2000, PMID 10625696]
Upstream: SPNS1 inhibits (-) BCL2L1 by physical interaction [Yanagisawa 2003, PMID 12815463]
Upstream: CAPN1 inhibits (-) BCL2L1 by proteolytic processing [Gil-Parrado 2002, PMID 12000759]
Upstream: Caspases, effector inhibits (-) BCL2L1 by proteolytic processing. converts it to pro-apoptotic molecule [Clem 1998, PMID 9435230]
Upstream: CAPN2 inhibits (-) BCL2L1 by proteolytic processing [Gil-Parrado 2002, PMID 12000759]
Upstream: CDKN2A inhibits (-) BCL2L1 by physical interaction [Pimkina 2009, PMID 19049976]
Upstream: HRK inhibits (-) BCL2L1 by physical interaction [Inohara 1997, PMID 9130713]
Upstream: FKBP8 activates (+) BCL2L1 by physical interaction [Shirane 2003, PMID 12510191]
Upstream: NFkB activates (+) BCL2L1 by transcription regulation [Tamatani 1999, PMID 10085086]
Upstream: BID inhibits (-) BCL2L1 by physical interaction [Li 1998, PMID 9727492] [Chen 2005, PMID 15694340]
Upstream: BCL2L11 inhibits (-) BCL2L1 by physical interaction [Hsu 1998, PMID 9731710] [O'Connor 1998, PMID 9430630]
Upstream: BAD inhibits (-) BCL2L1 by physical interaction [Cheng 2001, PMID 11583631] [Chattopadhyay 2001, PMID 11494146] [Yang 1995, PMID 7834748] [Bae 2001, PMID 11483855]
Upstream: STAT5A activates (+) BCL2L1 by transcription regulation [Kieslinger 2000, PMID 10652277] [Grad 2000, PMID 11085453]
Upstream: JUNB inhibits (-) BCL2L1 by transcription regulation [Passegue 2001, PMID 11163237]
Upstream: STAT3 activates (+) BCL2L1 by transcription regulation [Bromberg 2002, PMID 11994401]
Upstream: BMF inhibits (-) BCL2L1 by physical interaction [Puthalakath 2001, PMID 11546872]
Upstream: FUS inhibits (-) BCL2L1 [Malhi 2008, PMID 18471544]
Upstream: MAPK8 inhibits (-) BCL2L1 by mrna stability [Malhi 2008, PMID 18471544]
Upstream: BBC3 inhibits (-) BCL2L1 by physical interaction [Chen 2005, PMID 15694340]
Upstream: PMAIP1 inhibits (-) BCL2L1 by physical interaction [Oda E 2000, PMID 10807576] [Jin 2005, PMID 15725726]
Downstream: BCL2L1 activates (+) the regulation of BECN1 by BECN1 by physical interaction, acting on BECN1 [Noble 2008, PMID 18641390]
Downstream: BCL2L1 inhibits (-) APAF1 by physical interaction [Hu 1998, PMID 9539746] [Pan 1998, PMID 9488720]
Downstream: BCL2L1 inhibits (-) VDAC1 by physical interaction [Shi 2003, PMID 12767928] [Shimizu 1999, PMID 10365962]
Downstream: BCL2L1 inhibits (-) BECN1 by physical interaction [Liang 1998, PMID 9765397] [Oberstein 2007, PMID 17337444]
Downstream: BCL2L1 inhibits (-) BAK1 by physical interaction [Degterev 2001, PMID 11175750] [Zhai 2008, PMID 18178565]
Downstream: BCL2L1 inhibits (-) BAX by physical interaction [Hammond 2001, PMID 11283018] [Diaz 1997, PMID 9111042] [Zhai 2008, PMID 18178565] [Hsu 1997, PMID 9153240] [Wang 1998, PMID 9742125]
Interacts with: RAD9A (IP) [PMID 16189514]; PSEN2 (IP) [PMID 10446169, 16189514]; PSEN1 (IP) [PMID 10446169, 16189514]; MAPK8 [PMID 15733859]; RTN1 (IP) [PMID 16189514]; HRK (Y2H) [PMID 17145710]; BECN1 (IP) [PMID 16713569, 19180116]; RTN4 (IP) [PMID 16189514]; ABL1 (IP) [PMID 16631755]; CASP9 (IP) [PMID 16189514]; BNIP3L (IP) [PMID 16189514]; BNIP3 (IP) [PMID 16189514]; BID (IP) [PMID 16189514]; BIK (IP) [PMID 16189514]; PMAIP1 (Y2H) [PMID 17145710]; BAD (IP) [PMID 8929531, 9305851, 16189514]; PPP1CA (Y2H) [PMID 17145710, 17274640]; PPP1CC (Y2H) [PMID 17145710]; CFLAR (IP) [PMID 16189514]; BAG1 (IP) [PMID 16189514]; BCAP31 (Y2H) [PMID 9334338, 17145710]; BMF (Y2H) [PMID 11546872]; FKBP8 (IP) [PMID 15733859, 16189514]; SPNS1 [PMID 12815463]; BCL2L11 (Y2H) [PMID 16697956, 17145710]
Interacts with: NLRP1 (IP) [PMID 17418785]; SIVA1 [PMID 14739602]; MOAP1 (IP) [PMID 16713569]; ANTXR1 (IP) [PMID 16189514]; DYNLRB1 (Y2H) [PMID 17145710]; TP53 (IP) [PMID 16713569]; BCL2L14 (IP) [PMID 16189514]; BBC3 (Y2H) [PMID 16697956, 17145710]; BAK1 (IP) [PMID 16189514]; IKZF3 (IP) [PMID 16189514]; VDAC1 (IP) [PMID 16189514, 17209561]; CYCS (IP) [PMID 16713569]; BAX (IP) [PMID 9027312, 16189514]; BCL2L12 (IP) [PMID 16189514]